Regulated entity: hyaluronate
Type: small molecule
Organism: Homo sapiens
Identifier: CHEBI:132153

Curated causal relations that act on it:
- HAS1-HAS2 hyaluronan biosynthesis complex (complex: HAS1, HAS2) down-regulates the quantity of hyaluronate (small molecule) by chemical modification.
  Evidence (PMID 25795779; Homo sapiens): In vertebrates, hyaluronan is produced in the plasma membrane from cytosolic UDP-sugar substrates by hyaluronan synthase 1-3 (HAS1-3) isoenzymes that transfer N-acetylglucosamine (GlcNAc) and glucuronic acid (GlcUA) in alternative positions in the growing polysaccharide chain during its simultaneous extrusion into the extracellular space.
- HAS2-HAS3 hyaluronan biosynthesis complex (complex: HAS3, HAS2) down-regulates the quantity of hyaluronate (small molecule) by chemical modification.
  Evidence (PMID 25795779; Homo sapiens): In vertebrates, hyaluronan is produced in the plasma membrane from cytosolic UDP-sugar substrates by hyaluronan synthase 1-3 (HAS1-3) isoenzymes that transfer N-acetylglucosamine (GlcNAc) and glucuronic acid (GlcUA) in alternative positions in the growing polysaccharide chain during its simultaneous extrusion into the extracellular space.